lactose 6-phosphate 6-phosphogalactohydrolase
KEGG reaction R03256

## Equation
Lactose 6'-phosphate + H2O <=> beta-D-Glucose + D-Galactose 6-phosphate

## Compounds
  H2O (C00001, H2O)
  beta-D-Glucose (C00221, C6H12O6)
  D-Galactose 6-phosphate (C01113, C6H13O9P)
  Lactose 6'-phosphate (C05396, C12H23O14P)

## Substrate-product pairs
  beta-D-Glucose / Lactose 6'-phosphate (RC00049)
  D-Galactose 6-phosphate / Lactose 6'-phosphate (RC00049)

## Pathways
  Galactose metabolism (map00052)
  Metabolic pathways (map01100)

## Enzymes
  6-phospho-beta-galactosidase (EC 3.2.1.85)

## Orthologs
  6-phospho-beta-galactosidase (lacG, K01220)

## Comment
  Same as: R06110

## Cross-references
  RHEA: 42407
